Reaction: Reduced glutathione + 1-Chloro-2,4-dinitrobenzene <-> HCl + S-(2,4-Dinitrophenyl)glutathione (SABIO-RK) (part 3 of 3)

Mus musculus: glutathione transferase (EC 2.5.1.18).
  Reduced glutathione + 1-Chloro-2,4-dinitrobenzene => HCl + S-(2,4-Dinitrophenyl)glutathione; rate law Ordered Bi Bi; recombinant; pH 6.2; kcat 6.9 ± 0.4 s^-1, Km(Reduced glutathione) 0.00014 ± 2e-05 M, concentration(1-Chloro-2,4-dinitrobenzene) 2e-05 to 0.002 M, kcat/Km(Reduced glutathione) 5e+04 M^-1 s^-1, concentration(Reduced glutathione) 2e-05 to 0.002 M, kcat/Km(1-Chloro-2,4-dinitrobenzene) 6333 M^-1 s^-1, Km(1-Chloro-2,4-dinitrobenzene) 0.0011 ± 0.00012 M
  1-Chloro-2,4-dinitrobenzene + Reduced glutathione => S-(2,4-Dinitrophenyl)glutathione + HCl; rate law Competitive inhibition; recombinant; pH 6.2; concentration(1-Chloro-2,4-dinitrobenzene) 2e-05 to 0.002 M, Ki(S-Methyl-2-naphthylglutathione) 6.1e-06 ± 2e-07 M, concentration(Reduced glutathione) 2e-05 to 0.002 M
  Reduced glutathione + 1-Chloro-2,4-dinitrobenzene => HCl + S-(2,4-Dinitrophenyl)glutathione; rate law Competitive inhibition; recombinant; pH 6.2; Ki(S-(p-Nitrobenzyl)-glutathione) 2.34e-05 ± 1.7e-06 M, concentration(Reduced glutathione) 2e-05 to 0.002 M, concentration(1-Chloro-2,4-dinitrobenzene) 2e-05 to 0.002 M
  1-Chloro-2,4-dinitrobenzene + Reduced glutathione => S-(2,4-Dinitrophenyl)glutathione + HCl; rate law Competitive inhibition; recombinant; pH 6.2; concentration(Reduced glutathione) 2e-05 to 0.002 M, Ki(S-Methyl GSH) 8.53e-05 ± 6.8e-06 M, concentration(1-Chloro-2,4-dinitrobenzene) 2e-05 to 0.002 M
  1-Chloro-2,4-dinitrobenzene + Reduced glutathione => HCl + S-(2,4-Dinitrophenyl)glutathione; rate law Competitive inhibition; recombinant; pH 6.2; concentration(Reduced glutathione) 2e-05 to 0.002 M, concentration(1-Chloro-2,4-dinitrobenzene) 2e-05 to 0.002 M, Ki(S-Butylglutathione) 1.33e-05 ± 1.3e-06 M
  1-Chloro-2,4-dinitrobenzene + Reduced glutathione => S-(2,4-Dinitrophenyl)glutathione + HCl; rate law Competitive inhibition; recombinant; pH 6.2; concentration(Reduced glutathione) 2e-05 to 0.002 M, Ki(S-Hexylglutathione) 7e-06 ± 1e-06 M, concentration(1-Chloro-2,4-dinitrobenzene) 2e-05 to 0.002 M
  Reduced glutathione + 1-Chloro-2,4-dinitrobenzene => S-(2,4-Dinitrophenyl)glutathione + HCl; rate law Competitive inhibition; recombinant; pH 6.2; concentration(Reduced glutathione) 2e-05 to 0.002 M, concentration(1-Chloro-2,4-dinitrobenzene) 2e-05 to 0.002 M, Ki(S-Octyl GSH) 1.6e-06 ± 2.6e-07 M
  1-Chloro-2,4-dinitrobenzene + Reduced glutathione => HCl + S-(2,4-Dinitrophenyl)glutathione; rate law Competitive inhibition; recombinant; pH 6.2; concentration(Reduced glutathione) 2e-05 to 0.002 M, Ki(S-(1,2-Dicarboxyethyl)glutathione) 3.9e-06 ± 6e-07 M, concentration(1-Chloro-2,4-dinitrobenzene) 2e-05 to 0.002 M
  1-Chloro-2,4-dinitrobenzene + Reduced glutathione => S-(2,4-Dinitrophenyl)glutathione + HCl; rate law Competitive product inhibition; recombinant; pH 6.2; Ki(S-(2,4-Dinitrophenyl)glutathione) 3.2e-05 ± 1.6e-05 M, concentration(1-Chloro-2,4-dinitrobenzene) 2e-05 to 0.002 M, concentration(Reduced glutathione) 2e-05 to 0.002 M
  1-Chloro-2,4-dinitrobenzene + Reduced glutathione => S-(2,4-Dinitrophenyl)glutathione + HCl; rate law Mixed product inhibition; recombinant; pH 6.2; concentration(Reduced glutathione) 2e-05 to 0.002 M, concentration(1-Chloro-2,4-dinitrobenzene) 2e-05 to 0.002 M, Ki(S-(2,4-Dinitrophenyl)glutathione) 0.0012 ± 0.0001 M
Mus musculus: glutathione transferase (EC 2.5.1.18), Gstm5 (P48774). Source: Rationale for reclassification of a distinctive subdivision of mammalian class Mu glutathione S-transferases that are primarily expressed in testis (PMID 9545290).
  1-Chloro-2,4-dinitrobenzene + Reduced glutathione => S-(2,4-Dinitrophenyl)glutathione + HCl; tissue testis; inhibited by Glutathionesulfonic acid; rate law Competitive inhibition; recombinant; pH 6.2; concentration(Reduced glutathione) 2e-05 to 0.002 M, Ki(Glutathionesulfonic acid) 3.3e-06 ± 5e-07 M, concentration(1-Chloro-2,4-dinitrobenzene) 2e-05 to 0.002 M
Mus musculus: glutathione transferase (EC 2.5.1.18), Hpgds (Q9JHF7). Source: Structure and chromosomal localization of human and mouse genes for hematopoietic prostaglandin D synthase. Conservation of the ancestral genomic structure of sigma-class glutathione S-transferase (PMID 10824118).
  1-Chloro-2,4-dinitrobenzene + Reduced glutathione => HCl + S-(2,4-Dinitrophenyl)glutathione; tissue oviduct; recombinant; pH 8, 25 °C; specific enz. activity 5e-05 mol s^-1 g^-1, Km(Reduced glutathione) 0.0014 M, Km(1-Chloro-2,4-dinitrobenzene) 0.0031 M
Ochrobactrum anthropi: glutathione transferase (EC 2.5.1.18), gst (P81065). Source: Cysteine 10 is critical for the activity of Ochrobactrum anthropi glutathione transferase and its mutation to alanine causes the preferential binding of glutathione to the H-site (PMID 18076047).
  Reduced glutathione + 1-Chloro-2,4-dinitrobenzene => HCl + S-(2,4-Dinitrophenyl)glutathione; rate law Michaelis-Menten; recombinant; pH 7.5, 30 °C; concentration(Reduced glutathione) 0.0001 to 0.005 M, kcat 2.35 ± 0.15 s^-1, Km(Reduced glutathione) 0.000132 ± 2e-05 M, kcat/Km(Reduced glutathione) 1.78e+04 M^-1 s^-1, concentration(1-Chloro-2,4-dinitrobenzene) 0.001 M, specific enz. activity 9.833e-05 ± 6.5e-06 mol s^-1 g^-1
  1-Chloro-2,4-dinitrobenzene + Reduced glutathione => S-(2,4-Dinitrophenyl)glutathione + HCl; rate law Michaelis-Menten; recombinant; pH 7.5, 30 °C; concentration(1-Chloro-2,4-dinitrobenzene) 0.0001 to 0.0016 M, kcat/Km(1-Chloro-2,4-dinitrobenzene) 5330 M^-1 s^-1, Km(1-Chloro-2,4-dinitrobenzene) 0.003095 ± 0.00022 M, kcat 16.51 ± 0.83 s^-1, concentration(Reduced glutathione) 0.005 M
  Reduced glutathione + 1-Chloro-2,4-dinitrobenzene => S-(2,4-Dinitrophenyl)glutathione + HCl
  1-Chloro-2,4-dinitrobenzene + Reduced glutathione => S-(2,4-Dinitrophenyl)glutathione + HCl
  1-Chloro-2,4-dinitrobenzene + Reduced glutathione => HCl + S-(2,4-Dinitrophenyl)glutathione
Plasmodium falciparum: glutathione transferase (EC 2.5.1.18).
  1-Chloro-2,4-dinitrobenzene + Reduced glutathione => S-(2,4-Dinitrophenyl)glutathione + HCl; rate law Hill Cooperativity; recombinant; pH 6.5, 25 °C; concentration(Hemin) 5e-07 to 6e-06 M, Hill coefficient(Hemin) 1.8, concentration(Reduced glutathione) 0.005 M, concentration(1-Chloro-2,4-dinitrobenzene) 0.001 M, concentration(unknown compound) 2e-06 M
Plasmodium falciparum: glutathione transferase (EC 2.5.1.18), GST (Q8MU52). Source: Plasmodium falciparum glutathione S-transferase--structural and mechanistic studies on ligand binding and enzyme inhibition (PMID 16385005).
  Reduced glutathione + 1-Chloro-2,4-dinitrobenzene => S-(2,4-Dinitrophenyl)glutathione + HCl; rate law Michaelis-Menten; recombinant; pH 6.5, 25 °C; concentration(1-Chloro-2,4-dinitrobenzene) 0.0005 M, concentration(Reduced glutathione) 1e-05 to 0.002 M, kcat 0.105 ± 0.0001667 s^-1, kcat/Km(Reduced glutathione) 978 ± 34 M^-1 s^-1, Km(Reduced glutathione) 0.000108 ± 4e-06 M
  Reduced glutathione + 1-Chloro-2,4-dinitrobenzene => S-(2,4-Dinitrophenyl)glutathione + HCl
  1-Chloro-2,4-dinitrobenzene + Reduced glutathione => S-(2,4-Dinitrophenyl)glutathione + HCl
  Reduced glutathione + 1-Chloro-2,4-dinitrobenzene => HCl + S-(2,4-Dinitrophenyl)glutathione
  1-Chloro-2,4-dinitrobenzene + Reduced glutathione => S-(2,4-Dinitrophenyl)glutathione + HCl; inhibited by Ferriprotoporphyrin IX; rate law Uncompetitive inhibition; recombinant; pH 6.5, 25 °C; concentration(Reduced glutathione) 5e-05 to 0.0005 M, concentration(1-Chloro-2,4-dinitrobenzene) 0.0005 M, concentration(Ferriprotoporphyrin IX) 0 to 3.2e-06 M, Ki(Ferriprotoporphyrin IX) 3e-06 M
Rattus norvegicus: glutathione transferase (EC 2.5.1.18).
  Reduced glutathione + 1-Chloro-2,4-dinitrobenzene => S-(2,4-Dinitrophenyl)glutathione + HCl; rate law Michaelis-Menten; pH 7, 5 °C; concentration(1-Chloro-2,4-dinitrobenzene) 0.0005 M, kcat 3.6 ± 0.1 s^-1, concentration(Reduced glutathione) 0.0001 to 0.1 M, Km(Reduced glutathione) 0.0011 ± 0.0001 M, kcat/Km(Reduced glutathione) 3300 ± 300 M^-1 s^-1
  1-Chloro-2,4-dinitrobenzene + Reduced glutathione => S-(2,4-Dinitrophenyl)glutathione + HCl; rate law Michaelis-Menten; pH 7, 5 °C; concentration(Reduced glutathione) 0.01 M, kcat 2.8 ± 0.1 s^-1, concentration(1-Chloro-2,4-dinitrobenzene) 1e-06 to 0.0005 M, Km(1-Chloro-2,4-dinitrobenzene) 5e-06 ± 1e-06 M, kcat/Km(1-Chloro-2,4-dinitrobenzene) 5.6e+05 ± 1.1e+05 M^-1 s^-1
  Reduced glutathione + 1-Chloro-2,4-dinitrobenzene => S-(2,4-Dinitrophenyl)glutathione + HCl; rate law Michaelis-Menten; pH 7, 5 °C; Km(1-Chloro-2,4-dinitrobenzene) 1.1e-05 ± 2e-06 M, kcat 0.14 ± 0.005 s^-1, kcat/Km(1-Chloro-2,4-dinitrobenzene) 1.3e+04 ± 2000 M^-1 s^-1, concentration(Reduced glutathione) 0.01 M, concentration(1-Chloro-2,4-dinitrobenzene) 1e-06 to 0.0005 M
  1-Chloro-2,4-dinitrobenzene + Reduced glutathione => S-(2,4-Dinitrophenyl)glutathione + HCl; rate law Michaelis-Menten; pH 7, 5 °C; concentration(Reduced glutathione) 0.0001 to 0.1 M, concentration(1-Chloro-2,4-dinitrobenzene) 0.0005 M, kcat 1.8 ± 0.1 s^-1, kcat/Km(Reduced glutathione) 2300 ± 300 M^-1 s^-1, Km(Reduced glutathione) 0.0008 ± 0.0001 M
  Reduced glutathione + 1-Chloro-2,4-dinitrobenzene => HCl + S-(2,4-Dinitrophenyl)glutathione; recombinant; pH 6.5; concentration(1-Chloro-2,4-dinitrobenzene) 0.001 M, concentration(Reduced glutathione) 0.0001 to 0.01 M, kcat 2 s^-1, Km(Reduced glutathione) 0.0005 M
  Reduced glutathione + 1-Chloro-2,4-dinitrobenzene => S-(2,4-Dinitrophenyl)glutathione + HCl; recombinant; pH 6.5; Km(1-Chloro-2,4-dinitrobenzene) 0.003 M, kcat 5 s^-1, concentration(Reduced glutathione) 0.001 M, concentration(1-Chloro-2,4-dinitrobenzene) 0.0001 to 0.004 M
  1-Chloro-2,4-dinitrobenzene + Reduced glutathione => S-(2,4-Dinitrophenyl)glutathione + HCl; rate law Ordered Bi Bi; recombinant; pH 6.2; kcat/Km(1-Chloro-2,4-dinitrobenzene) 6667 M^-1 s^-1, concentration(1-Chloro-2,4-dinitrobenzene) 2e-05 to 0.002 M, kcat/Km(Reduced glutathione) 5.167e+04 M^-1 s^-1, concentration(Reduced glutathione) 2e-05 to 0.002 M, Km(1-Chloro-2,4-dinitrobenzene) 0.00108 ± 0.00011 M, kcat 7.2 ± 0.6 s^-1, Km(Reduced glutathione) 0.00014 ± 1e-05 M
  Reduced glutathione + 1-Chloro-2,4-dinitrobenzene => S-(2,4-Dinitrophenyl)glutathione + HCl; rate law Competitive inhibition; recombinant; pH 6.2; concentration(1-Chloro-2,4-dinitrobenzene) 2e-05 to 0.002 M, Ki(S-Methyl-2-naphthylglutathione) 6.4e-06 ± 3e-07 M, concentration(Reduced glutathione) 2e-05 to 0.002 M
  1-Chloro-2,4-dinitrobenzene + Reduced glutathione => HCl + S-(2,4-Dinitrophenyl)glutathione; rate law Competitive inhibition; recombinant; pH 6.2; Ki(S-(p-Nitrobenzyl)-glutathione) 2.22e-05 ± 3.4e-06 M, concentration(1-Chloro-2,4-dinitrobenzene) 2e-05 to 0.002 M, concentration(Reduced glutathione) 2e-05 to 0.002 M
  1-Chloro-2,4-dinitrobenzene + Reduced glutathione => S-(2,4-Dinitrophenyl)glutathione + HCl; rate law Competitive inhibition; recombinant; pH 6.2; concentration(Reduced glutathione) 2e-05 to 0.002 M, concentration(1-Chloro-2,4-dinitrobenzene) 2e-05 to 0.002 M, Ki(S-Methyl GSH) 0.0001094 ± 1.26e-05 M
  Reduced glutathione + 1-Chloro-2,4-dinitrobenzene => S-(2,4-Dinitrophenyl)glutathione + HCl; rate law Competitive inhibition; recombinant; pH 6.2; concentration(Reduced glutathione) 2e-05 to 0.002 M, concentration(1-Chloro-2,4-dinitrobenzene) 2e-05 to 0.002 M, Ki(S-Butylglutathione) 1.65e-05 ± 2e-07 M
  1-Chloro-2,4-dinitrobenzene + Reduced glutathione => HCl + S-(2,4-Dinitrophenyl)glutathione; rate law Competitive inhibition; recombinant; pH 6.2; concentration(Reduced glutathione) 2e-05 to 0.002 M, Ki(S-Hexylglutathione) 1.4e-05 ± 1.5e-06 M, concentration(1-Chloro-2,4-dinitrobenzene) 2e-05 to 0.002 M
  Reduced glutathione + 1-Chloro-2,4-dinitrobenzene => S-(2,4-Dinitrophenyl)glutathione + HCl; rate law Competitive inhibition; recombinant; pH 6.2; concentration(Reduced glutathione) 2e-05 to 0.002 M, Ki(S-Octyl GSH) 1.25e-06 ± 3e-08 M, concentration(1-Chloro-2,4-dinitrobenzene) 2e-05 to 0.002 M
  1-Chloro-2,4-dinitrobenzene + Reduced glutathione => HCl + S-(2,4-Dinitrophenyl)glutathione; rate law Competitive inhibition; recombinant; pH 6.2; concentration(Reduced glutathione) 2e-05 to 0.002 M, concentration(1-Chloro-2,4-dinitrobenzene) 2e-05 to 0.002 M, Ki(Glutathionesulfonic acid) 4.8e-06 ± 2e-07 M
  Reduced glutathione + 1-Chloro-2,4-dinitrobenzene => HCl + S-(2,4-Dinitrophenyl)glutathione; rate law Competitive inhibition; recombinant; pH 6.2; concentration(Reduced glutathione) 2e-05 to 0.002 M, Ki(S-(1,2-Dicarboxyethyl)glutathione) 4.7e-06 ± 5e-07 M, concentration(1-Chloro-2,4-dinitrobenzene) 2e-05 to 0.002 M
  1-Chloro-2,4-dinitrobenzene + Reduced glutathione => S-(2,4-Dinitrophenyl)glutathione + HCl; rate law Competitive product inhibition; recombinant; pH 6.2; concentration(1-Chloro-2,4-dinitrobenzene) 2e-05 to 0.002 M, Ki(S-(2,4-Dinitrophenyl)glutathione) 3.2e-05 ± 1.6e-05 M, concentration(Reduced glutathione) 2e-05 to 0.002 M
  1-Chloro-2,4-dinitrobenzene + Reduced glutathione => S-(2,4-Dinitrophenyl)glutathione + HCl; rate law Mixed product inhibition; recombinant; pH 6.2; concentration(1-Chloro-2,4-dinitrobenzene) 2e-05 to 0.002 M, concentration(Reduced glutathione) 2e-05 to 0.002 M, Ki(S-(2,4-Dinitrophenyl)glutathione) 0.0012 ± 0.0001 M
Rattus norvegicus: glutathione transferase (EC 2.5.1.18), Hpgds (O35543). Source: Structural basis of hematopoietic prostaglandin D synthase activity elucidated by site-directed mutagenesis (PMID 10871602).
  1-Chloro-2,4-dinitrobenzene + Reduced glutathione => HCl + S-(2,4-Dinitrophenyl)glutathione; concentration(Reduced glutathione) 0.0001 to 0.01 M, Km(Reduced glutathione) 0.0007 M, kcat 2.16 s^-1, concentration(1-Chloro-2,4-dinitrobenzene) 0.001 M
  Reduced glutathione + 1-Chloro-2,4-dinitrobenzene => HCl + S-(2,4-Dinitrophenyl)glutathione; Km(Reduced glutathione) 0.0007 M, concentration(1-Chloro-2,4-dinitrobenzene) 0.001 M, kcat 1.5 s^-1, concentration(Reduced glutathione) 0.0001 to 0.01 M
  Reduced glutathione + 1-Chloro-2,4-dinitrobenzene => S-(2,4-Dinitrophenyl)glutathione + HCl; concentration(1-Chloro-2,4-dinitrobenzene) 0.0001 to 0.004 M, Km(1-Chloro-2,4-dinitrobenzene) 0.002 M, kcat 1.5 s^-1, concentration(Reduced glutathione) 0.001 M
Rattus norvegicus: glutathione transferase (EC 2.5.1.18), Hpgds (O35543). Source: Mammalian class Sigma glutathione S-transferases: catalytic properties and tissue-specific expression of human and rat GSH-dependent prostaglandin D2 synthases (PMID 11672424).
  Reduced glutathione + 1-Chloro-2,4-dinitrobenzene => S-(2,4-Dinitrophenyl)glutathione + HCl; tissue spleen; specific enz. activity 0.0001533 ± 5e-06 mol s^-1 g^-1
Rattus norvegicus: glutathione transferase (EC 2.5.1.18), Hpgds (O35543). Source: Biochemical and immunological characterization of rat spleen prostaglandin D synthetase (PMID 3102495).
  1-Chloro-2,4-dinitrobenzene + Reduced glutathione => S-(2,4-Dinitrophenyl)glutathione + HCl; tissue spleen; pH 8, 25 °C; concentration(Reduced glutathione) 0 to 0.001 M, Km(1-Chloro-2,4-dinitrobenzene) 0.005 M, Km(Reduced glutathione) 0.0003 M, kcat 1.167 s^-1, concentration(1-Chloro-2,4-dinitrobenzene) 0 to 0.002 M
Rattus norvegicus: glutathione transferase (EC 2.5.1.18), Mgst1 (P08011). Source: Kinetic characterization of thiolate anion formation and chemical catalysis of activated microsomal glutathione transferase 1 (PMID 15236595).
  Reduced glutathione + 1-Chloro-2,4-dinitrobenzene => HCl + S-(2,4-Dinitrophenyl)glutathione; tissue liver; rate law Michaelis-Menten; pH 7, 5 °C; Km(Reduced glutathione) 0.002 ± 0.0004 M, concentration(1-Chloro-2,4-dinitrobenzene) 0.0005 M, kcat 0.17 ± 0.01 s^-1, concentration(Reduced glutathione) 0.0001 to 0.1 M, kcat/Km(Reduced glutathione) 85 ± 18 M^-1 s^-1
  1-Chloro-2,4-dinitrobenzene + Reduced glutathione => HCl + S-(2,4-Dinitrophenyl)glutathione; tissue liver; rate law Michaelis-Menten; pH 7, 5 °C; concentration(1-Chloro-2,4-dinitrobenzene) 1e-06 to 0.0005 M, concentration(Reduced glutathione) 0.01 M, Km(1-Chloro-2,4-dinitrobenzene) 1.9e-05 ± 4e-06 M, kcat/Km(1-Chloro-2,4-dinitrobenzene) 4000 ± 1000 M^-1 s^-1, kcat 0.07 ± 0.003 s^-1
  Reduced glutathione + 1-Chloro-2,4-dinitrobenzene => HCl + S-(2,4-Dinitrophenyl)glutathione; tissue liver; rate law Michaelis-Menten; pH 7, 5 °C; kcat/Km(1-Chloro-2,4-dinitrobenzene) 4.4e+05 ± 9e+04 M^-1 s^-1, kcat 2.2 ± 0.1 s^-1, Km(1-Chloro-2,4-dinitrobenzene) 5e-06 ± 1e-06 M, concentration(1-Chloro-2,4-dinitrobenzene) 1e-06 to 0.0005 M, concentration(Reduced glutathione) 0.01 M
  Reduced glutathione + 1-Chloro-2,4-dinitrobenzene => HCl + S-(2,4-Dinitrophenyl)glutathione; tissue liver; rate law Michaelis-Menten; pH 7, 5 °C; kcat 0.08 ± 0.003 s^-1, concentration(Reduced glutathione) 0.0001 to 0.1 M, kcat/Km(Reduced glutathione) 50 ± 7 M^-1 s^-1, Km(Reduced glutathione) 0.0016 ± 0.0002 M, concentration(1-Chloro-2,4-dinitrobenzene) 0.0005 M
Saccharomyces cerevisiae: glutathione transferase (EC 2.5.1.18), GRX2 (P17695). Source: Role of yeast glutaredoxins as glutathione S-transferases (PMID 12684511).
  Reduced glutathione + 1-Chloro-2,4-dinitrobenzene => HCl + S-(2,4-Dinitrophenyl)glutathione; rate law Michaelis-Menten; pH 6.5; kcat/Km(1-Chloro-2,4-dinitrobenzene) 5900 M^-1 s^-1, concentration(unknown compound) 2.5e-08 M, kcat 0.99 s^-1, concentration(Reduced glutathione) 0.001 M, Km(1-Chloro-2,4-dinitrobenzene) 0.00017 M
Saccharomyces cerevisiae: glutathione transferase (EC 2.5.1.18), GRX1 (P25373). Source: Role of yeast glutaredoxins as glutathione S-transferases (PMID 12684511).
  Reduced glutathione + 1-Chloro-2,4-dinitrobenzene => S-(2,4-Dinitrophenyl)glutathione + HCl; rate law Michaelis-Menten; pH 6.5; kcat 13.1 s^-1, concentration(Reduced glutathione) 0.001 M, kcat/Km(1-Chloro-2,4-dinitrobenzene) 3100 M^-1 s^-1, concentration(unknown compound) 2.5e-08 M, Km(1-Chloro-2,4-dinitrobenzene) 0.0042 M
Saccharomyces cerevisiae: glutathione transferase (EC 2.5.1.18), GTT1 (P40582). Source: A novel membrane-bound glutathione S-transferase functions in the stationary phase of the yeast Saccharomyces cerevisiae (PMID 9792709).
  Reduced glutathione + 1-Chloro-2,4-dinitrobenzene => HCl + S-(2,4-Dinitrophenyl)glutathione; recombinant; pH 6.5, 25 °C; concentration(1-Chloro-2,4-dinitrobenzene) 0 to 0.001 M, Vmax 8.333e-06 mol s^-1 g^-1, Km(Reduced glutathione) 0.0006 M, Km(1-Chloro-2,4-dinitrobenzene) 0.0033 M, concentration(Reduced glutathione) 0 to 0.001 M
Saccharomyces cerevisiae: glutathione transferase (EC 2.5.1.18), GTT2 (Q12390). Source: A novel membrane-bound glutathione S-transferase functions in the stationary phase of the yeast Saccharomyces cerevisiae (PMID 9792709).
  1-Chloro-2,4-dinitrobenzene + Reduced glutathione => S-(2,4-Dinitrophenyl)glutathione + HCl; recombinant; pH 6.5, 25 °C; Vmax 5.667e-06 mol s^-1 g^-1, Km(Reduced glutathione) 0.005 M, concentration(1-Chloro-2,4-dinitrobenzene) 0 to 0.001 M, concentration(Reduced glutathione) 0 to 0.001 M, Km(1-Chloro-2,4-dinitrobenzene) 0.0002 M
Salmo salar: glutathione transferase (EC 2.5.1.18).
  Reduced glutathione + 1-Chloro-2,4-dinitrobenzene => S-(2,4-Dinitrophenyl)glutathione + HCl; rate law Michaelis-Menten; pH 6.5, 25 °C; concentration(1-Chloro-2,4-dinitrobenzene) 0.001 M, Km(Reduced glutathione) 0.0004 M
  1-Chloro-2,4-dinitrobenzene + Reduced glutathione => S-(2,4-Dinitrophenyl)glutathione + HCl; rate law Michaelis-Menten; pH 6.5, 25 °C; concentration(Reduced glutathione) 0.001 M, Km(1-Chloro-2,4-dinitrobenzene) 0.0014 M
  1-Chloro-2,4-dinitrobenzene + Reduced glutathione => S-(2,4-Dinitrophenyl)glutathione + HCl; rate law Michaelis-Menten; pH 6.5, 25 °C; concentration(1-Chloro-2,4-dinitrobenzene) 0.001 M, Km(Reduced glutathione) 0.0003 M
  Reduced glutathione + 1-Chloro-2,4-dinitrobenzene => S-(2,4-Dinitrophenyl)glutathione + HCl; rate law Michaelis-Menten; pH 6.5, 25 °C; concentration(Reduced glutathione) 0.001 M, Km(1-Chloro-2,4-dinitrobenzene) 0.001 M
  1-Chloro-2,4-dinitrobenzene + Reduced glutathione => HCl + S-(2,4-Dinitrophenyl)glutathione; rate law Michaelis-Menten; pH 6.5, 25 °C; Km(Reduced glutathione) 0.0004 M, concentration(1-Chloro-2,4-dinitrobenzene) 0.001 M
  Reduced glutathione + 1-Chloro-2,4-dinitrobenzene => S-(2,4-Dinitrophenyl)glutathione + HCl; rate law Michaelis-Menten; pH 6.5, 25 °C; Km(1-Chloro-2,4-dinitrobenzene) 0.0016 M, concentration(Reduced glutathione) 0.001 M
  Reduced glutathione + 1-Chloro-2,4-dinitrobenzene => S-(2,4-Dinitrophenyl)glutathione + HCl; rate law Michaelis-Menten; pH 6.5, 25 °C; concentration(1-Chloro-2,4-dinitrobenzene) 0.001 M, Km(Reduced glutathione) -0.045 M
  Reduced glutathione + 1-Chloro-2,4-dinitrobenzene => S-(2,4-Dinitrophenyl)glutathione + HCl; rate law Michaelis-Menten; pH 6.5, 25 °C; concentration(Reduced glutathione) 0.001 M, Km(1-Chloro-2,4-dinitrobenzene) -0.0034 M
  Reduced glutathione + 1-Chloro-2,4-dinitrobenzene => HCl + S-(2,4-Dinitrophenyl)glutathione; rate law Michaelis-Menten; pH 6.5, 25 °C; concentration(1-Chloro-2,4-dinitrobenzene) 0.001 M, Km(Reduced glutathione) 0.0012 M
  Reduced glutathione + 1-Chloro-2,4-dinitrobenzene => HCl + S-(2,4-Dinitrophenyl)glutathione; rate law Michaelis-Menten; pH 6.5, 25 °C; concentration(Reduced glutathione) 0.001 M, Km(1-Chloro-2,4-dinitrobenzene) 0.0015 M
  Reduced glutathione + 1-Chloro-2,4-dinitrobenzene => HCl + S-(2,4-Dinitrophenyl)glutathione; rate law Michaelis-Menten; pH 6.5, 25 °C; concentration(1-Chloro-2,4-dinitrobenzene) 0.001 M, Km(Reduced glutathione) 0.0007 M
  Reduced glutathione + 1-Chloro-2,4-dinitrobenzene => S-(2,4-Dinitrophenyl)glutathione + HCl; rate law Michaelis-Menten; pH 6.5, 25 °C; Km(1-Chloro-2,4-dinitrobenzene) 0.0038 M, concentration(Reduced glutathione) 0.001 M
  Reduced glutathione + 1-Chloro-2,4-dinitrobenzene => HCl + S-(2,4-Dinitrophenyl)glutathione; rate law Michaelis-Menten; pH 6.5, 25 °C; Km(Reduced glutathione) 0.0008 M, concentration(1-Chloro-2,4-dinitrobenzene) 0.001 M
  1-Chloro-2,4-dinitrobenzene + Reduced glutathione => S-(2,4-Dinitrophenyl)glutathione + HCl; rate law Michaelis-Menten; pH 6.5, 25 °C; Km(1-Chloro-2,4-dinitrobenzene) 0.0002 M, concentration(Reduced glutathione) 0.001 M
  1-Chloro-2,4-dinitrobenzene + Reduced glutathione => S-(2,4-Dinitrophenyl)glutathione + HCl; rate law Michaelis-Menten; pH 6.5, 25 °C; Km(Reduced glutathione) 0.0002 M, concentration(1-Chloro-2,4-dinitrobenzene) 0.001 M
  1-Chloro-2,4-dinitrobenzene + Reduced glutathione => HCl + S-(2,4-Dinitrophenyl)glutathione; rate law Michaelis-Menten; pH 6.5, 25 °C; Km(1-Chloro-2,4-dinitrobenzene) 0.0016 M, concentration(Reduced glutathione) 0.001 M
  1-Chloro-2,4-dinitrobenzene + Reduced glutathione => HCl + S-(2,4-Dinitrophenyl)glutathione; rate law Michaelis-Menten; pH 6.5, 25 °C; concentration(1-Chloro-2,4-dinitrobenzene) 0.001 M, Km(Reduced glutathione) 0.0002 M
  1-Chloro-2,4-dinitrobenzene + Reduced glutathione => S-(2,4-Dinitrophenyl)glutathione + HCl; rate law Michaelis-Menten; pH 6.5, 25 °C; concentration(Reduced glutathione) 0.001 M, Km(1-Chloro-2,4-dinitrobenzene) 0.0019 M
  Reduced glutathione + 1-Chloro-2,4-dinitrobenzene => S-(2,4-Dinitrophenyl)glutathione + HCl; rate law Michaelis-Menten; pH 6.5, 25 °C; Km(Reduced glutathione) 0.0002 M, concentration(1-Chloro-2,4-dinitrobenzene) 0.001 M
  1-Chloro-2,4-dinitrobenzene + Reduced glutathione => HCl + S-(2,4-Dinitrophenyl)glutathione; rate law Michaelis-Menten; pH 6.5, 25 °C; Km(1-Chloro-2,4-dinitrobenzene) 0.0013 M, concentration(Reduced glutathione) 0.001 M
  1-Chloro-2,4-dinitrobenzene + Reduced glutathione => S-(2,4-Dinitrophenyl)glutathione + HCl; rate law Michaelis-Menten; pH 6.5, 25 °C; Km(1-Chloro-2,4-dinitrobenzene) 0.001 M, concentration(Reduced glutathione) 0.001 M
  1-Chloro-2,4-dinitrobenzene + Reduced glutathione => HCl + S-(2,4-Dinitrophenyl)glutathione; rate law Michaelis-Menten; pH 6.5, 25 °C; concentration(1-Chloro-2,4-dinitrobenzene) 0.001 M, Km(Reduced glutathione) 0.0001 M
  Reduced glutathione + 1-Chloro-2,4-dinitrobenzene => S-(2,4-Dinitrophenyl)glutathione + HCl; rate law Michaelis-Menten; pH 6.5, 25 °C; Km(1-Chloro-2,4-dinitrobenzene) 0.0009 M, concentration(Reduced glutathione) 0.001 M
  Reduced glutathione + 1-Chloro-2,4-dinitrobenzene => S-(2,4-Dinitrophenyl)glutathione + HCl; rate law Michaelis-Menten; pH 6.5, 25 °C; Km(Reduced glutathione) 0.0046 M, concentration(1-Chloro-2,4-dinitrobenzene) 0.001 M
  1-Chloro-2,4-dinitrobenzene + Reduced glutathione => HCl + S-(2,4-Dinitrophenyl)glutathione; rate law Michaelis-Menten; pH 6.5, 25 °C; Km(1-Chloro-2,4-dinitrobenzene) 0.0009 M, concentration(Reduced glutathione) 0.001 M
Schistosoma japonicum: glutathione transferase (EC 2.5.1.18), P08515. Source: Structural basis of jasmonate- amido synthetase FIN219 in complex with glutathione S-transferase FIP1 during the JA signal regulation (PMID 28223489).
  1-Chloro-2,4-dinitrobenzene + Reduced glutathione => S-(2,4-Dinitrophenyl)glutathione + HCl; rate law Michaelis-Menten; recombinant; 25 °C; Km(1-Chloro-2,4-dinitrobenzene) 0.00165 ± 0.000371 M, concentration(Reduced glutathione) 0.001 M, concentration(1-Chloro-2,4-dinitrobenzene) 0.0001 to 0.003 M, Vmax 5.858e-06 ± 7.605e-07 mol s^-1 g^-1
  Reduced glutathione + 1-Chloro-2,4-dinitrobenzene => S-(2,4-Dinitrophenyl)glutathione + HCl; rate law Michaelis-Menten; recombinant; 25 °C; Km(Reduced glutathione) 0.000199 ± 2.6e-05 M, Vmax 4.392e-06 ± 1.503e-07 mol s^-1 g^-1, concentration(Reduced glutathione) 0.0001 to 0.002 M
Sus scrofa: glutathione transferase (EC 2.5.1.18), GSTP1 (P80031). Source: Monobromobimane occupies a distinct xenobiotic substrate site in glutathione S-transferase pi (PMID 14573868).
  Reduced glutathione + 1-Chloro-2,4-dinitrobenzene => HCl + S-(2,4-Dinitrophenyl)glutathione; tissue lung; rate law Michaelis-Menten; pH 6.5, 25 °C; concentration(Reduced glutathione) 0.0025 M, concentration(1-Chloro-2,4-dinitrobenzene) 1e-05 to 0.003 M, Vmax 0.00095 ± 5e-05 mol s^-1 g^-1, Km(1-Chloro-2,4-dinitrobenzene) 0.00091 ± 4e-05 M
  Reduced glutathione + 1-Chloro-2,4-dinitrobenzene => S-(2,4-Dinitrophenyl)glutathione + HCl; tissue lung; rate law Michaelis-Menten; pH 6.5, 25 °C; concentration(Reduced glutathione) 0.0025 M, Km(1-Chloro-2,4-dinitrobenzene) 0.00063 ± 3e-05 M, concentration(1-Chloro-2,4-dinitrobenzene) 1e-05 to 0.003 M, concentration(unknown compound) 0.3 mg/ml
  Reduced glutathione + 1-Chloro-2,4-dinitrobenzene => HCl + S-(2,4-Dinitrophenyl)glutathione; tissue lung; rate law Michaelis-Menten; pH 6.5, 25 °C; concentration(Reduced glutathione) 0.0025 M, Km(1-Chloro-2,4-dinitrobenzene) 0.00121 ± 5e-05 M, concentration(1-Chloro-2,4-dinitrobenzene) 1e-05 to 0.003 M, concentration(unknown compound) 0.3 mg/ml
  1-Chloro-2,4-dinitrobenzene + Reduced glutathione => HCl + S-(2,4-Dinitrophenyl)glutathione; tissue lung; rate law Michaelis-Menten; pH 6.5, 25 °C; concentration(1-Chloro-2,4-dinitrobenzene) 1e-05 to 0.003 M, Km(1-Chloro-2,4-dinitrobenzene) 0.00093 ± 3e-05 M, concentration(Reduced glutathione) 0.0025 M, concentration(unknown compound) 0.3 mg/ml
  1-Chloro-2,4-dinitrobenzene + Reduced glutathione => HCl + S-(2,4-Dinitrophenyl)glutathione; tissue lung; rate law Michaelis-Menten; pH 6.5, 25 °C; concentration(Reduced glutathione) 1e-05 to 0.002 M, Km(Reduced glutathione) 5.6e-05 ± 4e-06 M, concentration(1-Chloro-2,4-dinitrobenzene) 0.003 M, concentration(unknown compound) 0.3 mg/ml
  1-Chloro-2,4-dinitrobenzene + Reduced glutathione => S-(2,4-Dinitrophenyl)glutathione + HCl; tissue lung; rate law Michaelis-Menten; pH 6.5, 25 °C; concentration(1-Chloro-2,4-dinitrobenzene) 0.003 M, Km(Reduced glutathione) 6e-05 ± 4e-06 M, concentration(unknown compound) 0.3 mg/ml, concentration(Reduced glutathione) 1e-05 to 0.002 M
  Reduced glutathione + 1-Chloro-2,4-dinitrobenzene => S-(2,4-Dinitrophenyl)glutathione + HCl; tissue lung; rate law Michaelis-Menten; pH 6.5, 25 °C; concentration(unknown compound) 0.3 mg/ml, concentration(Reduced glutathione) 1e-05 to 0.002 M, Km(Reduced glutathione) 7e-05 ± 4e-06 M, concentration(1-Chloro-2,4-dinitrobenzene) 0.003 M
  Reduced glutathione + 1-Chloro-2,4-dinitrobenzene => HCl + S-(2,4-Dinitrophenyl)glutathione; tissue lung; rate law Michaelis-Menten; pH 6.5, 25 °C; concentration(1-Chloro-2,4-dinitrobenzene) 0.003 M, concentration(Reduced glutathione) 1e-05 to 0.002 M, concentration(unknown compound) 0.3 mg/ml, Km(Reduced glutathione) 7.4e-05 ± 5e-06 M